Pathway figure: The Complexity of Posttranscriptional Small RNA Regulatory Networks Revealed by In Silico Analysis of Gossypium arboreum L. Leaf, Flower and Boll Small Regulatory RNAs
Paper: The Complexity of Posttranscriptional Small RNA Regulatory Networks Revealed by In Silico Analysis of Gossypium arboreum L. Leaf, Flower and Boll Small Regulatory RNAs. Hongtao Hu, et al. PLoS One. 2015;10(6):e0127468. PMC4466472, F8

Caption: The miR390 directed pha-siRNA regulatory pathway is shown as indicated. The blue arrows and lines show the regulatory pathway of pha-siRNA s produced from TAS3c, while the dark orange arrows and lines show the regulatory pathway of cis-cleavage by pha-siRNA, siR406. The colors in the boxes from left to right represent the Z-score of expression values of sRNAs in the leaf, flower and boll, respectively. LRR: Leucine-rich repeat family protein; GMT: DP-mannose transporter; NBS: NBS-LRR disease resistance protein; Lipase: Lipase; GO: Glycolate oxidase; ERDF: Early-responsive to dehydration family protein; MYB: MYB transcription factor; HT: hexose transporter; ZF: Zinc finger family protein; DRP: DNA-directed RNA polymerase family protein; MADS: MADS-box transcription factor; PRP: Phenylcoumaran benzylic ether reductase-like protein; APF: Amino acid permease family protein; DEAD: DEAD-box ATP-dependent RNA helicase; LRK: LysM type receptor kinase; TL: Temperature-induced lipocalin; ARF: Auxin response factor; PH: Pleckstrin homology domain-containing family protein; SS: Spermidine synthase; ED: Elongation defective 1 family protein; MATE: MATE efflux family protein.
